Aurkb (aurora kinase B)
Mus musculus, PhosphoSitePlus regulatory sites

Protein type: EC 2.7.11.1; KINASE; Kinase, protein; Protein kinase, Other; Protein kinase, Ser/Thr (non-receptor)
UniProt: O70126

Modified sites with a known effect (3):
- K102 ubiquitylation: NVYLAREkKSRFIVA | domain Pkinase | function: protein degradation | process: cell cycle regulation; carcinogenesis, inhibited; apoptosis, induced | PMID 23928698
- K103 ubiquitylation: VYLAREKkSRFIVAL | domain Pkinase | function: protein degradation | process: cell cycle regulation; carcinogenesis, inhibited; apoptosis, induced | PMID 23928698
- K207 ubiquitylation: KVIHRDIkPENLLLG | domain Pkinase | function: protein degradation | process: cell cycle regulation; carcinogenesis, inhibited; apoptosis, induced | PMID 23928698
